Glutaminyl-tRNA
KEGG compound C02282
Also called: L-Glutaminyl-tRNA(Gln); Glutaminyl-tRNA(Gln); Gln-tRNA(Gln)

Properties
  Formula: C20H29N7O12PR(C5H8O6PR)n

Reactions
  ATP + L-Glutamine + tRNA(Gln) <=> AMP + Diphosphate + Glutaminyl-tRNA (R03652, EC 6.1.1.18)
  Glutaminyl-tRNA + L-Glutamate + Orthophosphate + ADP <=> L-Glutamyl-tRNA(Gln) + L-Glutamine + ATP + H2O (R03905, EC 6.3.5.7)

Pathways
  Aminoacyl-tRNA biosynthesis (map00970)
  Metabolic pathways (map01100)

Cross-references
  PubChem: 5339
